Cep192 (MGI:MGI:1918049)
Organism: Mus musculus
Type: Gene Ontology causal activity model

Annotated activities:
- Cep192 acts causally upstream of or within mitotic spindle assembly checkpoint signaling [sequence orthology: PMID 18207742]
- Cep192 acts causally upstream of or within regulation of centrosome cycle [sequence orthology: PMID 18207742]
- Cep192 acts causally upstream of or within microtubule nucleation [sequence orthology: PMID 18207742]
- Cep192 acts causally upstream of or within regulation of establishment of protein localization [sequence orthology: PMID 18207742]
- Cep192 acts causally upstream of or within response to bacterium [expression pattern: PMID 23012479]
- Cep192 acts causally upstream of or within regulation of centriole replication [sequence orthology: PMID 18207742]
Other statements:
- Cep192 (located in centriole) [sequence orthology: PMID 18207742]
- Cep192 (located in centrosome) [sequence orthology: PMID 18207742]
- Cep192 (located in cytoplasm) [direct assay: PMID 18207742]
- Cep192 (located in pericentriolar material) [direct assay: PMID 18207742]